Maturation of snRNAs requires nuclear and cytoplasmic regulatory steps

Organism: Plasmodium falciparum 3D7
Source: Malaria Parasite Metabolic Pathways (MPMP)

Category: Genetic Information Processing > Transcription - snRNP assembly

Roles in the map and the genes that fill them:
- ARS2: PF3D7_0500800 (erythrocyte membrane protein 2 mature parasite-infected erythrocyte surface antigen)
- CBC: PF3D7_0303100 (CLP1 P-loop domain-containing protein.); PF3D7_0821600 (polyribonucleotide 5'-hydroxyl-kinase clp1, putative)
- CRM1: PF3D7_0302900 (exportin-1, putative)
- Importin b: PF3D7_0524000 (karyopherin beta)
- PHAX: PF3D7_1021900 (PHAX domain-containing protein)
- RAN-GTP: PF3D7_1117700 (GTP-binding nuclear protein RAN/TC4)
- SMB: PF3D7_0909800 (small nuclear ribonucleoprotein Sm D3, putative)
- SMD1: PF3D7_1125600 (respiratory chain complex 4 associated protein 1)
- SMD2: PF3D7_0218500 (small nuclear ribonucleoprotein Sm D2, putative)
- SMD3: PF3D7_0909800 (small nuclear ribonucleoprotein Sm D3, putative)
- SME: PF3D7_1350200 (small nuclear ribonucleoprotein E, putative)
- SMF: PF3D7_1126900 (small nuclear ribonucleoprotein F, putative)
- SMG: PF3D7_0822300 (small nuclear ribonucleoprotein G, putative)
- SMN (EC 3.1.31.1): PF3D7_0323500 (survival motor neuron-like protein)
- SPN: PF3D7_0401800 (Plasmodium exported protein (PHISTb), unknown function)
- TGS: PF3D7_1202500 (trimethylguanosine synthase, putative)
